MKK7/JNK signaling pathway
MKK7, the essential regulator of JNK signaling involved in cancer cell survival: a newly emerging anticancer therapeutic target. Jae Gwang Park, et al. Ther Adv Med Oncol. 2019;11:1758835919875574. PMC6759727, Figure 2

Putative scheme for the MKK7/JNK signaling pathway. The MKK7/JNK signaling axis can be triggered by cytokines, stress stimuli, growth factors, and hormones/neurotransmitters. This stimulation promotes the incorporation of an MKK7/JNK scaffold that mediates the phosphorylation of MAP3Ks (such as MEKK3, MLK2, MLK3, DLK, and ASK1), phosphorylates MKK7, and then phosphorylates the JNK kinases. These signaling cascades have been implicated in regulating various physiological functions, including programmed cell death, inflammation, cell differentiation, and growth/cell cycle arrest.

Candidate Homo sapiens genes, from OCR of the figure and alias matching: MAP3K5, MAPK8, MAPK9, MAPK10, MAP2K7, MAP3K10, MAP3K11, MAP3K12, SH3RF1, MAP3K3
